Pathway figure: Change or Die: Targeting Adaptive Signaling to Kinase Inhibition in Cancer Cells
Paper: Change or Die: Targeting Adaptive Signaling to Kinase Inhibition in Cancer Cells. Vito W. Rebecca, et al. Biochem Pharmacol. ;91(4):417-425. PMC4171341, F3
Text mining of the figure suggests these Homo sapiens genes: IRS1, NF1, PTEN, BAD, MTOR, ULK1

Caption: A. PI3K can become active, under physiologic conditions, via upstream RTK signaling and/or RAS. Activation of PI3K leads to downstream signal amplification through AKT and mTOR, resulting in increased protein translation, proliferation and survival. The PI3K/AKT/mTOR signaling axis can regulate its own activity through the negative feedback loops shown, as well as from negative pathway regulators PTEN and NF-1. B. Known nodes within the pathway mutated/hyperactivated in cancer are shown. C. Adaptive signaling in response to PI3K/AKT/mTOR inhibition is shown, resulting in therapy evasion.
